Reaction: 2 NADH (MNXM10) + UDP-alpha-D-glucuronate (MNXM1104890) = UDP-alpha-D-glucose (MNXM1364019) + 2 NAD(+) (MNXM8)
Not balanced or not checked.
Compounds:
- NADH (MNXM10; chebi:57945), C21H27N7O14P2, charge -2, SMILES NC(=O)C1=CN([C@@H]2O[C@H](COP(=O)([O-])OP(=O)([O-])OC[C@H]3O[C@@H](N4C=NC5=C4N=CN=C5N)[C@H](O)[C@@H]3O)[C@@H](O)[C@H]2O)C=CC1
- UDP-alpha-D-glucuronate (MNXM1104890; chebi:58052), C15H19N2O18P2, charge -3, SMILES O=C1C=CN([C@@H]2O[C@H](COP(=O)([O-])OP(=O)([O-])O[C@H]3O[C@H](C(=O)[O-])[C@@H](O)[C@H](O)[C@H]3O)[C@@H](O)[C@H]2O)C(=O)N1
- UDP-alpha-D-glucose (MNXM1364019; chebi:58885), C15H22N2O17P2, charge -2, SMILES O=C1C=CN([C@@H]2O[C@H](COP(=O)([O-])OP(=O)([O-])O[C@H]3O[C@H](CO)[C@@H](O)[C@H](O)[C@H]3O)[C@@H](O)[C@H]2O)C(=O)N1
- NAD(+) (MNXM8; chebi:57540), C21H26N7O14P2, charge -1, SMILES NC(=O)C1=CC=C[N+]([C@@H]2O[C@H](COP(=O)([O-])OP(=O)([O-])OC[C@H]3O[C@@H](N4C=NC5=C4N=CN=C5N)[C@H](O)[C@@H]3O)[C@@H](O)[C@H]2O)=C1

The same reaction in each source database:
- ModelSEED: 2 NAD + UDP-glucose = 2 NADH + UDPglucuronate

Names: UGD-RXN; reac_1381

Source identifiers: ModelSEED rxn31099
MetaNetX MNXR179642
